cetrorelix
organism not stated, Comparative Toxicogenomics Database, MeSH C062876

Interactions in context:
- cetrorelix binds to and results in decreased activity of GNRHR protein (PMID 16914592)
